xanthohumol
Ovis aries, Comparative Toxicogenomics Database, MeSH C104536

Xanthohumol results in decreased activity of protein:
- PTGS1 (PMID 17590382)
